aflatrem biosynthesis (MetaCyc pathway)

3 reactions in ModelSEED biochemistry, ordered through shared intermediates.

1. O2 + Reduced flavin + 13-Desoxypaxilline <=> 2 H2O + H+ + Flavin + Paspalicine
  unnamed reaction, rxn48289
2. O2 + Reduced flavin + Paspalicine <=> H2O + H+ + Flavin + Paspalinine
  unnamed reaction, rxn42285
3. DMAPP + Paspalinine <=> PPi + Aflatrem
  dimethylallyl-diphosphate:paspalinine dimethylallyltransferase, rxn40184; EC 2.5.1.-

Classes: Secondary Metabolite Biosynthesis